Paeoniflorin Suppresses TBHP-Induced Oxidative Stress and Apoptosis in Human Umbilical Vein Endothelial Cells via the Nrf2/HO-1 Signaling Pathway and Improves Skin Flap Survival
Paeoniflorin Suppresses TBHP-Induced Oxidative Stress and Apoptosis in Human Umbilical Vein Endothelial Cells via the Nrf2/HO-1 Signaling Pathway and Improves Skin Flap Survival. Jingtao Jiang, et al. Front Pharmacol. 2021;12:735530. PMC8600365, F9

A schematic diagram illustrating the role of PF in protecting against oxidative stress via the Nrf2/HO-1 signaling pathway.
